acyl-lipid (9-3)-desaturase
Rhea reaction RHEA:46288

Enzyme classification: EC 1.14.19.47, acyl-lipid (9-3)-desaturase
Equation: (9Z,12Z,15Z)-octadecatrienoyl-containing glycerolipid + 2 Fe(II)-[cytochrome b5] + O2 + 2 H(+) = (6Z,9Z,12Z,15Z)-octadecatetraenoyl-containing glycerolipid + 2 Fe(III)-[cytochrome b5] + 2 H2O
Left side:
- (9Z,12Z,15Z)-octadecatrienoyl-containing glycerolipid [α-linolenoyl-containing glycerolipid]: CHEBI:90078; formula C18H29OR, charge 0; SMILES *C(=O)CCCCCCC/C=C\C/C=C\C/C=C\CC
- O2 [dioxygen]: CHEBI:15379; formula O2, charge 0; SMILES O=O
- 2 x Fe(II)-[cytochrome b5]: GENERIC:10438; reactive part Fe(2+) (CHEBI:29033)
- 2 x H(+) [hydron]: CHEBI:15378; formula H, charge 1; SMILES [H+]
Right side:
- (6Z,9Z,12Z,15Z)-octadecatetraenoyl-containing glycerolipid: CHEBI:90079; formula C18H27OR, charge 0; SMILES *C(=O)CCCC/C=C\C/C=C\C/C=C\C/C=C\CC
- 2 x Fe(III)-[cytochrome b5]: GENERIC:10439; reactive part Fe(3+) (CHEBI:29034)
- 2 x H2O [water]: CHEBI:15377; formula H2O, charge 0; SMILES O
Reaction SMILES (left to right): *C(=O)CCCCCCC/C=C\C/C=C\C/C=C\CC.[Fe+2].[Fe+2].O=O.[H+].[H+]>>*C(=O)CCCC/C=C\C/C=C\C/C=C\C/C=C\CC.[Fe+3].[Fe+3].[H]O[H].[H]O[H]
Status: approved, chemically balanced.
Cross-references: MetaCyc RXN-8347

Enzymes curated in Swiss-Prot (4 proteins, 3 organisms):
- Borago officinalis (Bourrache) (Borage): Acyl-lipid (9-3)-desaturase (O04353; experimental; PMID:9108131)
- Ceratodon purpureus (Fire moss) (Dicranum purpureum): Acyl-lipid (9-3)-desaturase (Q9LEM9; experimental; PMID:10848999); Bifunctional delta 6-fatty acyl acetylenase/desaturase (Q9LEN0; experimental; PMID:10848999)
- Physcomitrium patens (Spreading-leaved earth moss) (Physcomitrella patens): DES6, Acyl-lipid (9-3)-desaturase (Q9ZNW2; experimental; PMID:9744093)

Literature: PMID:9108131, PMID:10848999, PMID:9744093
